Sulfoacetate (cpd09878) in ModelSEED biochemistry

formula C2H2O5S, charge -2, mass 138.0; SMILES O=C([O-])CS(=O)(=O)[O-]; InChIKey AGGIJOLULBJGTQ-UHFFFAOYSA-L

Synonyms: 2-sulfonatoacetate; Sulfoacetic acid; sulfonatoacetate

KEGG C14179; MetaCyc CPD-10246; ChEBI 58824; BiGG sulfac

Formed in:
- H2O + NAD + Sulfoacetaldehyde => NADH + 2 H+ + Sulfoacetate (rxn04789, EC 1.2.1.73)
- H2O [inside] + ATP [inside] + Sulfoacetate [outside] => ADP [inside] + Phosphate [inside] + H+ [inside] + Sulfoacetate [inside] (rxn05656)
- Sulfoacetate [inside] <=> Sulfoacetate [outside] (rxn09278)
Consumed in:
- O2 + FMNH2 + Sulfoacetate => H2O + Glyoxalate + FMN + Sulfite (rxn08471)
- ATP + CoA + Sulfoacetate <=> PPi + AMP + Sulfoacetyl-CoA (rxn22042, EC 6.2.1.-)